Proline biosynthesis
Organism: Homo sapiens
Source: UniProt keyword, keyword

Members (4):
1. ALDH18A1, PYCR1, PYCR2, PYCR3